alpha-amino-3-hydroxy-5-tert-butyl-4-isoxazolepropionate
Rattus norvegicus, Comparative Toxicogenomics Database, MeSH C081662

Interactions in context:
- alpha-amino-3-hydroxy-5-tert-butyl-4-isoxazolepropionate binds to and results in increased activity of GRIK1 protein (PMID 19417176)

Effects on cell and tissue processes:
- [alpha-amino-3-hydroxy-5-tert-butyl-4-isoxazolepropionate binds to and results in increased activity of GRIK1 protein] which results in decreased inhibitory postsynaptic potential, in Amygdala, Interneurons (PMID 19417176)
- alpha-amino-3-hydroxy-5-tert-butyl-4-isoxazolepropionate results in increased inhibitory postsynaptic potential, in Amygdala, Pyramidal Cells (PMID 19417176)
- Topiramate inhibits the reaction [[alpha-amino-3-hydroxy-5-tert-butyl-4-isoxazolepropionate binds to and results in increased activity of GRIK1 protein] which results in decreased inhibitory postsynaptic potential], in Amygdala, Interneurons (PMID 19417176)
- Topiramate inhibits the reaction [alpha-amino-3-hydroxy-5-tert-butyl-4-isoxazolepropionate results in increased inhibitory postsynaptic potential], in Amygdala, Pyramidal Cells (PMID 19417176)
